Fatty acid biosynthesis in Streptococcus thermophilus (strain ATCC BAA-491 / LMD-9)

Class: Lipid metabolism

Member: Beta-ketoacyl-[acyl-carrier-protein] synthase III, gene fabH (STER_0429), UniProt Q03M55, EC 2.3.1.180
  malonyl-[ACP] + acetyl-CoA + H(+) = 3-oxobutanoyl-[ACP] + CO2 + CoA [RHEA:12080]
  Location: Cytoplasm
  Function: Catalyzes the condensation reaction of fatty acid synthesis by the addition to an acyl acceptor of two carbons from malonyl-ACP. Catalyzes the first condensation reaction which initiates fatty acid synthesis and may therefore play a role in governing the total rate of fatty acid production. Possesses both acetoacetyl-ACP synthase and acetyl transacylase activities. Its substrate specificity determines the biosynthesis of branched-chain and/or straight-chain of fatty acids.
  Evidence for the pathway: by sequence model
